# wcaL, putative glycosyl transferase (Escherichia coli K-12)

Lipid-related gene in the LIPID MAPS Proteome Database (LMP007639). Gene ID 946565. UniProt P71243.

Synonyms: ECK2038; JW2029; yefL
Summary: WcaL is believed to be a glycosyl transferase involved in colanic acid synthesis based on sequence similarity and its presence in a putative colanic acid synthesis operon . [More information is available at EcoCyc: G7095].
Pathway: Slime biogenesis; slime polysaccharide biosynthesis.
Similarity: Belongs to the glycosyltransferase group 1 family. Glycosyltransferase 4 subfamily. {ECO:0000305}.
GO function: transferase activity, transferring glycosyl groups (IEA)
GO process: lipopolysaccharide biosynthetic process (IEA); slime layer polysaccharide biosynthetic process (IEA)
Domains: Colanic_acid_synth_WcaL; Glycosyl transferase, family 1